Pathway figure: Representation of some of the metabolic adaptation and reprogramming of cancer stem cells
Paper: Metabolic Adaptations in Cancer Stem Cells. Umesh Prasad Yadav, et al. Front Oncol. 2020;10:1010. PMC7330710, F1
Automatic matches of the figure's words to Homo sapiens gene names (unchecked): G6PD, GHS, FASN, MDH1, GOT1, GOT2
Automatic matches of the figure's words to Mus musculus gene names (unchecked): Fasn, Mdh1, Got1, Got2, H20

Caption: Representation of some of the metabolic adaptation and reprogramming of cancer stem cells. In the interconnected metabolic pathways of glucose, the key junctions are glycolysis and pentose phosphate pathway and central molecules are Glucose-6-phosphate, Pyruvate and Acetyl-CoA. In proliferative state cells metabolized Glucose mainly through PPP and perform less glycolysis and ATP has been produced from TCA cycle via respiratory electron-transfer chain by Acetyl-CoA coming either from pyruvate, Fatty acids and Amino acids oxidation. In Hypoxic condition PPP is inhibited and glucose metabolized through anaerobic glycolytic pathway. In presence of low glucose intermediate metabolites and ATP are produced mainly by glutaminolysis and fatty acids oxidation. CSCs synthesize fatty acids for membrane formation and oxidized this for energy production the equilibrium between anabolism and catabolism of fatty acids is maintain by NADPH and ATP requirement.
